Hu2018 - Dynamics of tumor-CD4+-cytokine-host cells interactions with treatments (BioModels BIOMD0000000797)

Publication: doi:10.1016/j.amc.2017.11.009, doi:10.1002/mma.3370
Annotated as: GO:0002418

This is a proposed mathematical model describing interactions between tumor cells, CD4+ T cells, cytokines, and host cells within the context of CD4+ T cells inducing tumor regression. A platform is provided to assess the effectiveness of single or combination therapy with CD4+ T cells and/or cytokines.

Compartments: compartment (size 1) NCIT:C94498

Species
- x_Tumor_Cells: initial 67700; CL:0001063
- y_CD4_T_Cells: initial 1e+06; CL:0000492
- z_Cytokine: initial 100000; UniProt Q0GK43; NCIT:C20464
- w_Healthy_Tissue: initial 1e+09; NCIT:C12801

Reactions
1. Tumor_Growth: (nothing) => x_Tumor_Cells
   rate = compartment * Function_for_Tumor_Growth(r_1, x_Tumor_Cells, b_1)
   NCIT:C18081
2. Tumor_Killing_Cytokine: x_Tumor_Cells => (nothing)
   modifier: z_Cytokine (raises the rate)
   rate = compartment * Function_for_Tumor_Killing_Cytokine(c_1, x_Tumor_Cells, z_Cytokine, a_1)
   GO:0008219, GO:0002418
3. Tumor_Competition_Normal_Cells: x_Tumor_Cells => (nothing)
   modifier: w_Healthy_Tissue (raises the rate)
   rate = compartment * Function_for_Tumor_Competition_Normal_Cells(delta_1, x_Tumor_Cells, w_Healthy_Tissue)
   GO:0035212
4. CD4T_Production: (nothing) => y_CD4_T_Cells
   modifiers: x_Tumor_Cells (raises the rate), z_Cytokine (raises the rate)
   rate = compartment * Function_for_CD4T_Production(beta_1, x_Tumor_Cells, z_Cytokine, alpha_1)
5. CD4T_Natural_Death: y_CD4_T_Cells => (nothing)
   rate = compartment * mu_1 * y_CD4_T_Cells
   GO:0008219
6. CD4T_Depletion: y_CD4_T_Cells => (nothing)
   modifier: x_Tumor_Cells (raises the rate)
   rate = compartment * Function_for_CD4T_Depletion(delta_2, x_Tumor_Cells, y_CD4_T_Cells)
   GO:0008219
7. CD4T_Treatment: (nothing) => y_CD4_T_Cells
   rate = compartment * Constant_flux__irreversible(I_1)
   NCIT:C15351
8. Cytokine_Production: (nothing) => z_Cytokine
   modifiers: x_Tumor_Cells (raises the rate), y_CD4_T_Cells (raises the rate)
   rate = compartment * Function_for_Cytokine_Production(beta_2, x_Tumor_Cells, y_CD4_T_Cells, alpha_2)
   GO:0001816
9. Cytokine_Decay: z_Cytokine => (nothing)
   rate = compartment * mu_2 * z_Cytokine
10. Cytokine_Treatment: (nothing) => z_Cytokine
   rate = compartment * Constant_flux__irreversible(I_2)
   NCIT:C15411
11. Normal_Tissue_Growth: (nothing) => w_Healthy_Tissue
   rate = compartment * Function_for_Normal_Tissue_Growth(r_2, w_Healthy_Tissue, b_2)
   NCIT:C18081
12. Normal_Tissue_Competition_Tumor_Cells: w_Healthy_Tissue => (nothing)
   modifier: x_Tumor_Cells (raises the rate)
   rate = compartment * Function_for_Normal_Tissue_Competition_Tumor_Cells(delta_3, x_Tumor_Cells, w_Healthy_Tissue)
   GO:0035212

Rules and equations
- Tumor_Cells_1e8 = x_Tumor_Cells / 100000000
- Host_Cells_1e8 = w_Healthy_Tissue / 100000000

Functions
- Constant_flux__irreversible(v) = v
- Function_for_CD4T_Production(beta_1, x, z, alpha_1) = beta_1 * x * z / (alpha_1 + x)
- Function_for_Normal_Tissue_Growth(r_2, w, b_2) = r_2 * w * (1 - b_2 * w)
- Function_for_Tumor_Competition_Normal_Cells(delta_1, x, w) = delta_1 * x * w
- Function_for_Normal_Tissue_Competition_Tumor_Cells(delta_3, x, w) = delta_3 * x * w
- Function_for_CD4T_Depletion(delta_2, x, y) = delta_2 * x * y
- Function_for_Tumor_Growth(r_1, x, b_1) = r_1 * x * (1 - b_1 * x)
- Function_for_Cytokine_Production(beta_2, x, y, alpha_2) = beta_2 * x * y / (alpha_2 + x)
- Function_for_Tumor_Killing_Cytokine(c_1, x, z, a_1) = c_1 * x * z / (a_1 + x)

Parameters
r_1 = 0.514; b_1 = 1.02e-09; c_1 = 0.2; a_1 = 100000; delta_1 = 1.1e-10; beta_1 = 0.835; alpha_1 = 1000; mu_1 = 0.1; delta_2 = 1e-07; beta_2 = 5.4; alpha_2 = 1000; mu_2 = 34
r_2 = 0.2822; b_2 = 1e-09; delta_3 = 5.8e-11; I_2 = 0; I_1 = 0